Schematic representations of the two main mechanisms that activate NFKB in thyroid cells
The Role of the Transcription Factor Nuclear Factor-kappa B in Thyroid Autoimmunity and Cancer. Cesidio Giuliani, et al. Front Endocrinol (Lausanne). 2018;9:471. PMC6110821, F3

Schematic representations of the two main mechanisms that activate NF-κB in thyroid cells. (A) Activation of the NF-κB pathway in an inflammatory environment, such as Hashimoto's thyroiditis. Some of the main factors that act throughout transmembrane and cytosolic receptors are indicated. (B) Activation of the NF-κB pathway by thyroid oncogenes, such as the cytosolic RET/PTC rearranged protein and the cytosolic BRAFV600E mutated kinase.

Automatic matches of the figure's words to Homo sapiens gene names (unchecked): TNF, IL1B, UMOD, BRAF, ADCY1, ADCY2, ADCY3, ADCY4, ADCY5, ADCY6, ADCY7, ADCY8, ADCY9, ADCY10, NFKB1, RELA, SYT1, GORASP1, WNK1, NFKBIA, CD40, ARHGEF7, ASCC1, H3P40
